MNXR166483: reaction in the MetaNetX namespace

Reaction: (3R)-all-trans-3-hydroxyretinal + (2E,4E,6E)-2,6-dimethylocta-2,4,6-trienedial = O2 + (3R)-3-hydroxy-8'-apo-beta-carotenal
Mass and charge balanced.
Compounds:
- (3R)-all-trans-3-hydroxyretinal (MNXM163625; chebi:52228), C20H28O2, charge 0, SMILES CC1=C(/C=C/C(C)=C/C=C/C(C)=C/C=O)C(C)(C)C[C@H](O)C1
- (2E,4E,6E)-2,6-dimethylocta-2,4,6-trienedial (MNXM733926; chebi:53155), C10H12O2, charge 0, SMILES C/C(C=O)=C\C=C\C(C)=C\C=O
- O2 (MNXM735438; chebi:15379), O2, charge 0, SMILES O=O
- (3R)-3-hydroxy-8'-apo-beta-carotenal (MNXM739226; chebi:53159), C30H40O2, charge 0, SMILES CC1=C(/C=C/C(C)=C/C=C/C(C)=C/C=C/C=C(C)/C=C/C=C(\C)C=O)C(C)(C)C[C@H](O)C1

The same reaction in each source database:
- Rhea 26418: (3R)-3-hydroxy-8'-apo-beta-carotenal + O2 = (2E,4E,6E)-2,6-dimethylocta-2,4,6-trienedial + (3R)-all-trans-3-hydroxyretinal
